Exploring new pathways in endocrine-resistant breast cancer
Exploring new pathways in endocrine-resistant breast cancer. Inês Soares de Pinho, et al. Explor Target Antitumor Ther. 2022;3(3):337-361. PMC9400750, F6

Activation of canonical and noncanonical NFκB pathways may lead to ET resistance. Activation of the canonical pathway can be induced by multiple stimuli, including inflammatory cytokines and growth factors, ultimately leading to phosphorylation and subsequent ubiquitination of IκBα by a trimeric IKK complex (IKKα, IKKβ, and IKKγ), allowing the nuclear translocation of p50/p65 heterodimer. Upon translocation, the complex accelerates the transcription of target genes. The noncanonical pathway is activated by TNF cytokine family members and results in phosphorylation of NIK and activation of IKKα. Activated IKKα then phosphorylates p100, resulting in the liberation of p52 and promoting p52/RelB nuclear translocation. Both canonical and noncanonical pathways play important roles in cell proliferation and survival and inflammatory and immune response. Deregulation of NFκB signaling can lead to drug resistance and expression of downstream NFκB-regulated proteins, like BCL-2, cyclin D1, and cytokines IL-6 and IL-8 described as contributors to ET resistance
